Pathway figure: Strategies for Enhancing in vitro Degradation of Linuron by Variovorax sp. Strain SRS 16 Under the Guidance of Metabolic Modeling
Paper: Strategies for Enhancing in vitro Degradation of Linuron by Variovorax sp. Strain SRS 16 Under the Guidance of Metabolic Modeling. Kusum Dhakar, et al. Front Bioeng Biotechnol. 2021;9:602464. PMC8084104, F1

Caption: Possible fate of linuron and 3,4-DCA in SRS 16. Reactions in black were included in the automatic reconstruction. Reactions in red were manually added to the model. Pathway 1 (modified ortho-cleavage pathway) was retrieved from BioCyc based on direct evidence for Variovorax SRS 16 strain (https://biocyc.org/META/NEW-IMAGE?type=PATHWAY&object=PWY-7496). Pathways 2 and 3 (ortho- and meta-cleavage pathways, respectively) were completed by following the generic KEGG pathways.
